Organism: Bos taurus
Type: enzyme
General function: Involved in heme binding

## Associated metabolites
Heme

Protein: Prostaglandin G/H synthase-2 (gene PGHS-2, UniProt Q9TVB3, BMDBP01434)